Data on one enzyme class from the literature (BRENDA)
Reaction: pentalenolactone D + 2 2-oxoglutarate + 2 O2 = pentalenolactone F + 2 succinate + 2 CO2 + H2O

Natural substrates and products:
- neopentalenolactone D + 2 2-oxoglutarate -> neopentalenolactone F + methyl (1R,6aR)-6a-acetyl-1-(2-methoxy-2-oxoethyl)-5,5-dimethyl-1,3a,4,5,6,6a-hexahydropentalene-2-carboxylate + ? (product: incubation of enzyme with its natural substrate neopentalenolactone D gives a mixture of neopentalenolactone E and its derived hydrolysis product, methyl (1R,6aR)-6a-acetyl-1-(2-methoxy-2-oxoethyl)-5,5-dimethyl-1,3a,4,5,6,6a-hexahydropentalene-2-carboxylate); Streptomyces exfoliatus, Streptomyces arenae, Streptomyces exfoliatus UC5319, Streptomyces arenae TU469 [Seo 2011]

Substrates and products:
- pentalenolactone D + 2 2-oxoglutarate -> pentalenolactone F + 2 succinate + 2 CO2 + H2O; Streptomyces exfoliatus, Streptomyces arenae, Streptomyces exfoliatus UC5319, Streptomyces arenae TU469 [Seo 2011]

Function:
- physiological function (enzyme deletion mutants accumulate pentalenolactone D but are blocked in production of pentalenolactone as well as the precursors pentalenolactones E and F. Analysis of the gene cluster responsible for pentalenolactone synthesis. Reaction starts with the flavin-dependent Baeyer-Villiger oxidation of 1-deoxy-11-oxopentalenic acid to pentalenolactone D followed by the two-stage Fe2+-alpha-ketoglutarate-dependent oxidation to pentalenolactones E and F, catalyzed by the enzyme, PntD. Incubation of PntD with its natural substrate neopentalenolactone D gives a mixture of neopentalenolactone E and its derived hydrolysis product, methyl (1R,6aR)-6a-acetyl-1-(2-methoxy-2-oxoethyl)-5,5-dimethyl-1,3a,4,5,6,6a-hexahydropentalene-2-carboxylate); Streptomyces arenae [Seo 2011]
- physiological function (enzyme deletion mutants accumulate pentalenolactone D but are blocked in production of pentalenolactone as well as the precursors pentalenolactones E and F. Analysis of the gene cluster responsible for pentalenolactone synthesis. Reaction starts with the flavin-dependent Baeyer-Villiger oxidation of 1-deoxy-11-oxopentalenic acid to pentalenolactone D followed by the two-stage Fe2+-alpha-ketoglutarate-dependent oxidation to pentalenolactones E and F, catalyzed by the enzyme, PtlD. Incubation of PtlD with its natural substrate neopentalenolactone D gives a mixture of neopentalenolactone E and its derived hydrolysis product, methyl (1R,6aR)-6a-acetyl-1-(2-methoxy-2-oxoethyl)-5,5-dimethyl-1,3a,4,5,6,6a-hexahydropentalene-2-carboxylate); Streptomyces exfoliatus [Seo 2011]

Enzyme: EC 1.14.11.36: pentalenolactone F synthase.
Class: Oxidoreductases > Acting on paired donors, with incorporation or reduction of molecular oxygen > With 2-oxoglutarate as one donor, and incorporation of one atom of oxygen into each donor
Synonyms: penD, pntD, ptlD
MetaCyc pathways: pentalenolactone biosynthesis
Protein:
- penD (E3VWK4); Streptomyces exfoliatus, Streptomyces exfoliatus UC5319 [Seo 2011]
- pntD (E3VWI8); Streptomyces arenae, Streptomyces arenae TU469 [Seo 2011]
Names used:
- penD; Streptomyces exfoliatus, Streptomyces arenae [Seo 2011]

References:
[Seo 2011] Seo, M.J.; Zhu, D.; Endo, S.; Ikeda, H.; Cane, D.E. Genome mining in Streptomyces. Elucidation of the role of Baeyer-Villiger monooxygenases and non-heme iron-dependent dehydrogenase/oxygenases in the final steps of the biosynthesis of pentalenolactone and neopentalenolactone (2011), Biochemistry, 50, 1739-1754.